# Glicentin
KEGG compound C16050

Properties
Sequence: Arg Ser Leu Gln Asp Thr Glu Glu Lys Ser Arg Ser Phe Ser Ala Ser Gln Ala Asp Pro Leu Ser Asp Pro Asp Gln Met Asn Glu Asp Lys Arg His Ser Gln Gly Thr Phe Thr Ser Asp Tyr Ser Lys Tyr Leu Asp Ser Arg Arg Ala Gln Asp Phe Val Gln Trp Leu Met Asn Thr Lys Arg Asn Arg Asn Asn Ile Ala
Type: Peptide
Organism: Homo sapiens

Classification
Bioactive peptides > Pancreatic peptides > Glucagon

Cross-references
PubChem: 47205360
ChEBI: 80272
NIKKAJI: J2.796.908I
